Complex: Ubiquitin E3 ligase (WSB1, TCEB1, TCEB2, CUL5, RBX1)
Species: Homo sapiens
Database: CORUM
Description: Ubiquitin E3 ligases covalently attach ubiquitin to a lysine residue on a target protein. Polyubiquitination marks proteins for degradation by the proteasome. WSB-1 is a Hedgehog-inducible ubiquitin ligase that modulates thyroid hormone activation and PTHrP secretion in the developing growth plate.
Synonyms: WSB1-Elongin BC-CUL5-RBX1 complex
Functions: protein binding; endoplasmic reticulum; ubiquitin-dependent protein catabolic process; smoothened signaling pathway; protein ubiquitination; proteasome-mediated ubiquitin-dependent protein catabolic process
Cell line: HEK-293 cells
Purification: coimmunoprecipitation
Reference: PMID 15965468

Subunits (5):
- CUL5 (cullin 5): Cullin-5
- ELOB (elongin B): Elongin-B
- ELOC (elongin C): Elongin-C
- RBX1 (ring-box 1): E3 ubiquitin-protein ligase RBX1
- WSB1 (WD repeat and SOCS box containing 1): WD repeat and SOCS box-containing protein 1
